# OPC4-3-ketoacyl-CoA thiolase  (OPC4-3-ketoacyl-CoA thiolase, KAT2, UniProt Q56WD9)

Organism: Arabidopsis thaliana
EC: 2.3.1.16

## Reactions catalysed
a 3-oxoacyl-CoA  + Acetyl-CoA => a 2,3,4-saturated fatty acyl CoA  + Coenzyme A
3-oxo-2-(cis-2'-pentenyl)-cyclopentane-1-(3-oxooctanoyl)-CoA + Coenzyme A => Acetyl-CoA + 3-oxo-2-(cis-2'-pentenyl)-cyclopentane-1-hexanoyl-CoA
3-oxo-2-(cis-2'-pentenyl)-cyclopentane-1-(3-oxohexanoyl)-CoA + Coenzyme A => 3-oxo-2-(cis-2'-pentenyl)-cyclopentane-1-butanoyl-CoA + Acetyl-CoA
3-oxo-2-(cis-2'-pentenyl)-cyclopentane-1-(3-oxobutanoyl)-CoA + Coenzyme A => (+)-7-epi-jasmonoyl-CoA + Acetyl-CoA

## Function
OPC4-3-ketoacyl-CoA thiolase is an enzyme in the peroxisome that catalyzes a reaction in the fatty acid beta-oxidation I pathway whereby a 3-oxoacyl-CoA is converted into a 2,3,4-saturated fatty acyl CoA.